Proposed biosynthesis of TW94b, TW94c and TW94d by the fdm minimal PKS and the act KR in S
Analysis of the Ketosynthase-Chain Length Factor Heterodimer from the Fredericamycin Polyketide Synthase. Ping-Hui Szu, et al. Chem Biol. ;18(8):1021-1031. PMC3172819, F4

(A) Proposed biosynthesis of TW94b, TW94c and TW94d by the fdm minimal PKS and the act KR in S. coelicolor CH999/pAD201/pBOOST*. The act KR is a ketoreductase from the actinorhodin biosynthetic pathway. (B) Proposed biosynthesis of AD210a by the bimodular fdm PKS in S. coelicolor CH999/pAD210/pBOOST*. The DH (dehydratase) and ER (enoyl reductase) involved in the initiation module are derived from the housekeeping fatty acid synthase in S. coelicolor. (C) Proposed biosynthesis of fredericamycin A in S. griseus.
